Signal Transduction in Fibroblasts (SBML model, repository cellcollective/ccapi) (part 2 of 4)

Publication: PMID 18250321

This model represents a set of generic, commonly expressed receptor signaling pathways, including EGFR, G-protein-coupled receptor (alpha i, alpha q, alpha 12/13, and alpha s ligands), integrin, and stress pathways.

- p90RSK [cytosol]: symbol S_95; initial 0; levels 0-1. Ribosomal protein S6 kinase, 90kDa polypeptide 1 Uniprot ID: Q9UK32
- PLC_B [cytosol]: symbol S_96; initial 0; levels 0-1. Uniprot ID: Q9NQ66
- p190RhoGAP [cytosol]: symbol S_97; initial 0; levels 0-1
- Grb2 [cytosol]: symbol S_98; initial 0; levels 0-1. Growth factor receptor-bound protein 2 Uniprot Accession ID: Q60631
- MLCP [cytosol]: symbol S_99; initial 0; levels 0-1
- RalBP1 [cytosol]: symbol S_100; initial 0; levels 0-1
- Mekk3 [cytosol]: symbol S_101; initial 0; levels 0-1. Mitogen-activated protein kinase kinase kinase 3 [Homo sapiens(human)]
- PTEN [cytosol]: symbol S_102; initial 0; levels 0-1. Phosphatase and tensin homolog Also known as: Phosphatidylinositol 3,4,5-trisphosphate 3-phosphatase and dual-specificity protein phosphatase PTEN UniProt ID: P60484
- PIP_4 [cytosol]: symbol S_103; initial 0; levels 0-1
- Myosin [cytosol]: symbol S_104; initial 0; levels 0-1
- Gai [cytosol]: symbol S_105; initial 0; levels 0-1. Guanine nucleotide binding protein (G protein) alpha
- Palpha_sR [cytosol]: symbol S_106; initial 0; levels 0-1
- ILK [cytosol]: symbol S_107; initial 0; levels 0-1
- Integrins [cytosol]: symbol S_108; initial 0; levels 0-1. Integrin, alpha 5(fibronectin re
- Mek [cytosol]: symbol S_109; initial 0; levels 0-1. mitogen-activated protein kinase kinase 1 MAP2K5: UniProt Accession ID: Q13163 MAP2K6: UniProt Accession ID: P52564 MAP2K3: UniProt Accession ID: P467
- CaMKK [cytosol]: symbol S_110; initial 0; levels 0-1
- Vinc [cytosol]: symbol S_111; initial 0; levels 0-1. Vinculin
- Nck [cytosol]: symbol S_112; initial 0; levels 0-1. NCK adaptor protein 1 UniProt ID: P16333
- IL1_TNFR [cytosol]: symbol S_113; initial 0; levels 0-1
- RhoGDI [cytosol]: symbol S_114; initial 0; levels 0-1
- MKPs [cytosol]: symbol S_115; initial 0; levels 0-1
- MLK2 [cytosol]: symbol S_116; initial 0; levels 0-1
- Rac [cytosol]: symbol S_117; initial 0; levels 0-1. Uniprot ID: P15153 Uniprot ID: P31749 Uniprot ID: P60763
- DGK [cytosol]: symbol S_118; initial 0; levels 0-1. There are several different individual diacylglycerol kinases. Diacylglycerol kinase alpha, UniProt ID: P23743 Diacylglycero
- PI5K [cytosol]: symbol S_119; initial 0; levels 0-1. Phosphatidylinositol 4-phosphate 5-kinase.
- alpha_iR [cytosol]: symbol S_120; initial 0; levels 0-1
- Src [cytosol]: symbol S_122; initial 0; levels 0-1. v-src avian sarcoma (Schmidt-Ruppin A-2) viral oncogene homolog [Homo sapiens(human)]
- Palpha_1213R [cytosol]: symbol S_123; initial 0; levels 0-1
- Tab_12 [cytosol]: symbol S_125; initial 0; levels 0-1
- Tpl2 [cytosol]: symbol S_126; initial 0; levels 0-1. Mitogen-activated protein kinase kinase kinase 8 [Homo sapiens (human)] UniProt Accession ID: P41279
- Gaq [cytosol]: symbol S_127; initial 0; levels 0-1. Uniprot ID: P50148
- Rho [cytosol]: symbol S_128; initial 0; levels 0-1
- MLCK [cytosol]: symbol S_129; initial 0; levels 0-1
- PP2A [cytosol]: symbol S_130; initial 0; levels 0-1. PP2A consists of a common heterodimeric core enzyme, composed of a 36 kDa catalytic subunit (subunit C) and a 65 kDa constant regulatory subunit (PR65 or subunit A), that associates with a variety of regulatory subunits [10]. Proteins that associate with the core dimer include three families of regulatory subunits B (the R2/B/PR55/B55, R3/B''/PR72/PR130/PR59 and R5/B'/B56 families), the 48 kDa variable regulatory
- CaMK [cytosol]: symbol S_132; initial 0; levels 0-1. Uniprot ID: Q16566
- Rap1 [cytosol]: symbol S_134; initial 0; levels 0-1. Uniprot ID: P18613
- Raf_DeP [cytosol]: symbol S_135; initial 0; levels 0-1
- GCK [cytosol]: symbol S_136; initial 0; levels 0-1
- Trx [cytosol]: symbol S_137; initial 0; levels 0-1
- Gbg_s [cytosol]: symbol S_138; initial 0; levels 0-1

Logical rules
- Palpha_iR [cytosol]: level 1 if S_120 = 1 and S_69 = 1; otherwise 0
   inputs: alpha_iR [cytosol] (activates), GRK [cytosol] (activates)
   DEFAULT CONTENT
- Cbp [cytosol]: level 1 if S_122 = 1 and not (S_38 = 1); otherwise 0
   inputs: Src [cytosol] (activates), SHP2 [cytosol] (inhibits)
   SHP2 is a dominant negative regulator of Cbp [3, 2]. Src activates Cbp [4].
- EGFR [cytosol]: level 1 if S_76 = 1 and S_45 = 1 and S_73 = 1 or S_139 = 1 and not (S_45 = 1) or S_8 = 1 and S_45 = 1 and S_73 = 1 or S_120 = 1 and S_45 = 1 and S_73 = 1; otherwise 0
   inputs: PKC [cytosol] (dual effect), alpha_iR [cytosol] (activates), alpha_1213R [cytosol] (activates), alpha_qR [cytosol] (activates), EGF [extracellular] (activates), Ca [cytosol] (activates)
   EGF dimerizes EGFRs and cuases internalizations which eventually interupts signalling from EGFR [28]. The stimulation of EGFR by EGF is not possible if PKC is ON. PKC phosphorylates EGFR_PM, which prevents EGFR_PM from dimerizing, thus being regulated by EGF.[28, 8, 12, 24, 26, 36] PTP1b is also a negative regulator of EGFR_PM, but there is no affect in vivo when it is knocked out [31], so it falls out of the logic. EGF is a positive regulator [4, 38, 30, 18, 36, 20, 8, 1, 5] unless, as mentioned above, PKC is ON. However, when PKC blocks the stimulation of EGFR by EGF, it makes it possible fo
- PIP2_45 [cytosol]: level 1 if S_44 = 1 and S_119 = 1 or S_102 = 1 and S_67 = 1 or S_4 = 1; otherwise 0
   inputs: PIP3_345 [cytosol] (activates), PI4K [cytosol] (activates), PLC_B [cytosol] (inhibits), PLC_g [cytosol] (inhibits), PTEN [cytosol] (activates), PI3K [cytosol] (inhibits), PIP2_45 [cytosol] (activates), PI5K [cytosol] (activates)
   PIP_4 [43, 26, 49, 39, 45, 40, 32, 44, 23] AND PI5K [35, 6, 53, 7, 25, 9, 16, 3, 45, 40, 44, 23] can create PIP2_45. Another way is if PTEN and PIP3_345 are ON, PTEN will dephosphorylate PIP3_345 and create PIP2_45 [27, 46, 49, 52, 19, 7, 49, 4, 54, 44]. PLC_g OR PLC_B is a negative regulator [11, 43, 34, 48, 36, 16, 39, 7, 31, 28, 10, 2, 26, 53, 52, 1, 47] if PIP2_45 is ON [44] but are not strong enough to eliminate all the PIP2_45. PI3K phosphorylates PIP2_45 to PIP3_345 (thus eliminating PIP2_45), so it is also a negative regulator [28, 17, 10, 37, 18, 12, 42, 13, 54, 38, 20, 41, 5, 26, 24,
- TAK1 [cytosol]: level 1 if S_125 = 1; otherwise 0
   inputs: Tab_12 [cytosol] (activates)
   TAK1 is activated by Tab1 and Tab2 [5, 6, 4, 3, 1]. To simplify the interactions, we have Tab_1_2 representing both forms of TAB.
- Ga_1213 [cytosol]: level 1 if S_6 = 1 and not (S_19 = 1) and S_42 = 1 or S_76 = 1 and not (S_6 = 1) and not (S_42 = 1); otherwise 0
   inputs: Ga_1213 [cytosol] (dual effect), alpha_1213R [cytosol] (activates), Gbg_1213 [cytosol] (dual effect), p115RhoGEF [cytosol] (inhibits)
   DEFAULT CONTENT
- Ras [cytosol]: level 1 if S_41 = 1 or S_54 = 1 or S_38 = 1; otherwise 0
   inputs: Sos [cytosol] (activates), SHP2 [cytosol] (activates), RasGRF_GRP [cytosol] (activates), p120RasGAP [cytosol] (inhibits)
   Sos stimulates Ras [18, 54, 53, 9, 12, 40, 49, 25, 51, 6, 41, 21, 16, 50]. RasGRF stimulates Ras [58, 7, 52, 45, 23, 30, 2, 32]. PI3K stimulates Ras [17, 50, 47]. Shp2 stimulates Ras (via p90, which is not in the network) [34, 5, 24]. All of these are OR. p120Gap is a negative regulator [58, 18, 54, 8, 7, 52, 28, 1, 42] and is not dominant to any of the positive regulators.
- alpha_qR [cytosol]: level 1 if S_121 = 1 and not (S_74 = 1 and (not (S_8 = 1) and not (S_121 = 1) and not (S_1 = 1) or S_1 = 1)) or S_8 = 1 and not (S_74 = 1 and (not (S_8 = 1) and not (S_121 = 1) and not (S_1 = 1) or S_1 = 1)) or S_1 = 1 and not (S_74 = 1) and not (S_74 = 1 and (not (S_8 = 1) and not (S_121 = 1) and not (S_1 = 1) or S_1 = 1)); otherwise 0
   inputs: alpha_qR [cytosol] (dual effect), alpha_qL [extracellular] (dual effect), Palpha_iR [cytosol] (dual effect), B_Arrestin [cytosol] (inhibits)
   alpha-q_R is stimulated by its ligand alpha-q_lig. GRK phosphorylates alpha-q_R, but this has no effect on its own [10, 6, 4, 9, 8]. When GRK does phosphorylate alpha-q_R, B_Arrestin has to be ON to turn alpha-q_R OFF [5, 1]. GRK only phosphorylates alpha-q_R when alpha-q_R is ON [6], so alpha-q_R will be an input to itself. The external inputs will not be dominant to the negative regulators (otherwise the negative regulators really have no effect). Note, our GPCRs are separated into two nodes so that more realistic and precise simulation can be conducted. Since the phosphorylation of GPCRs an
- ARF [cytosol]: level 1 if S_4 = 1 or S_67 = 1; otherwise 0
   inputs: PIP3_345 [cytosol] (activates), PIP2_45 [cytosol] (activates)
   ARF is a small GTPase that is regulated by numerous GEF's and GAP's [2], but the full details of ARF regulation is not well known and outside the scope of this model. It is known, however, that phospholipids are critical to the regulation of ARF and its GEF's and GAP's [15, 6, 9, 10, 4, 7, 11, 5, 14]. Thus, in the model ARF will be positively regulated by PIP2_45 and PIP3_345 in an OR relation.
- PTPPEST [cytosol]: level 1 if S_108 = 1 and S_131 = 1 and not (S_88 = 1 or S_45 = 1); otherwise 0
   inputs: PKC [cytosol] (inhibits), ECM [extracellular] (activates), PKA [cytosol] (inhibits), Integrins [cytosol] (activates)
   Integrins AND ECM activate PTPPEST [2]. PKC OR PKA are negative regulators of PTPPEST [1, 2]. We make them dominant because the phosphorylation state of PTPPEST is not known when regulated by integrins [2].
- Talin [cytosol]: level 1 if S_4 = 1 and not (S_11 = 1) or S_11 = 1 and not (S_122 = 1); otherwise 0
   inputs: Src [cytosol] (inhibits), PIP2_45 [cytosol] (activates), Talin [cytosol] (dual effect)
   We are defining Talin as ON when it is able to bind Integrins [11, 12]. That means that if Talin was OFF, PIP2_45 is necessary and sufficient to turn it ON. If Talin was ON, and Src OFF, it implies that Talin is bound to Integrins which is sufficient for Talin to stay ON [5, 7, 16, 17, 1, 26, 15, 6, 29, 21, 26, 18, 19, 20]. Even though PIP2_45 can stabilize Talin binding to Integrins, it is not necessary for Talin to remain ON as we're defining it [1, 29]. Src needs to be OFF for Talin to remain ON because phosphorylation of Integrins by Src displaces Talin [, 26, 8, 10, 23, 13, 16, 17, 19]. T
- p38 [cytosol]: level 1 if S_48 = 1 and not (S_130 = 1 or S_115 = 1) or S_36 = 1 and not (S_130 = 1 or S_115 = 1) or S_63 = 1 and not (S_130 = 1 or S_115 = 1); otherwise 0
   inputs: PP2A [cytosol] (inhibits), MKPs [cytosol] (inhibits), MKK3 [cytosol] (activates), Sek1 [cytosol] (activates), MKK6 [cytosol] (activates)
   DEFAULT CONTENT
- Raf [cytosol]: level 1 if S_25 = 1 and not (S_14 = 1) and not (S_7 = 1) and not (S_29 = 1) and S_13 = 1 or S_13 = 1 and not (S_14 = 1) and not (S_88 = 1) and not (S_29 = 1) or S_7 = 1 and S_13 = 1 or S_122 = 1 and S_25 = 1 and S_61 = 1 and S_28 = 1 and not (S_13 = 1); otherwise 0
   inputs: Src [cytosol] (activates), PAK [cytosol] (activates), RKIP [cytosol] (activates), Akt [cytosol] (inhibits), PKA [cytosol] (inhibits), Raf [cytosol] (dual effect), Ras [cytosol] (dual effect), Erk [cytosol] (inhibits), Raf_Loc [cytosol] (activates)
   Erk is a negative regulator that inactivates Raf-1 [82, 31, 67]. Akt [41, 71, 77, 55, 43, 17, 79, 31, 49, 39] and PKA [31, 75, 76, 43, 77, 82, 85, 79, 77, 49, 67] are negatives, they are in an OR. All of the negative regulators generally inactivate Raf when it was already ON unless exeption is stated below. PP2a is necessary to dephosphorylate the inhibitory site on Raf when Raf was OFF [61, 47, 85, 16, 79, 44, 49]. Pak phosphorylates Raf and is required for the integrin-stimulated and anchorage-dependent activation of Raf, but doesn't seem to be sufficient to activate Raf without Src phosphor
- Akt [cytosol]: level 1 if S_14 = 1 and not (S_130 = 1) or S_85 = 1 and (S_67 = 1 or S_31 = 1) and not (S_14 = 1) and S_122 = 1 and S_107 = 1 or S_110 = 1 and (S_67 = 1 or S_31 = 1) and not (S_14 = 1) and S_122 = 1 and S_107 = 1; otherwise 0
   inputs: PIP3_345 [cytosol] (activates), PP2A [cytosol] (inhibits), Src [cytosol] (activates), Akt [cytosol] (dual effect), PDK1 [cytosol] (activates), ILK [cytosol] (activates), PIP2_34 [cytosol] (activates), CaMKK [cytosol] (activates)
   PIP3_345 [14, 25, 23, 73, 54, 63, 75, 55, 62, 16, 46, 68, 7, 61, 67, 3, 47, 53, 69, 26, 28, 35, 72, 30] OR PIP2_34 localizes Akt to the membrane [26, 30, 53, 14, 71, 57, 16, 9, 47, 69, 8, 64, 30]. After Akt becomes localized at the membrane PDK1 must phosphorylate Akt for it to become active [10, 71, 15, 12, 47, 26, 25, 64, 38, 19, 43, 20, 57, 44, 16, 9, 5, 58, 31, 14, 48, 55, 54, 59, 61, 76, 69, 4, 13, 2, 74, 60, 35, 62, 40, 49, 30], but only if Akt was OFF [62]. Alternatively, CamKK can do that phosphorylation [26, 32, 76], so CamKK and PDK1 are in an OR. Finally, ILK [14, 20, 42, 61, 31, 65
- PLC_g [cytosol]: level 1 if S_122 = 1 and S_67 = 1 and S_72 = 1 or S_3 = 1 and S_67 = 1 and not (S_86 = 1 and not (S_122 = 1) and not (S_72 = 1) and S_93 = 1) or S_72 = 1 and not (S_67 = 1) and not (S_93 = 1) and not (S_3 = 1) and not (S_86 = 1) and S_122 = 1; otherwise 0
   inputs: PIP3_345 [cytosol] (dual effect), Src [cytosol] (dual effect), AA [cytosol] (dual effect), Fak [cytosol] (dual effect), EGFR [cytosol] (dual effect), PA [cytosol] (inhibits)
   PA [17, 23, 3], AA [17, 23], and {Fak [15, 5, 24, 20] AND EGFR [8, 6, 17, 19, 13, 2, 25, 28] AND Src [19, 1, 10, 14, 18, 11, 27]} are positive regulators and in an OR. After EGFR autophosphorylates (i.e., turns ON), Src is recruited and hyperphosphorylates EGFR, creating a second level of activation of the EGFR that allows EGFR to activate PLC_g (as well as Shc and PI3K). Since EGFR can only have one ON state (which in this model is defined as autophosphorylated EGFR, see EGFR), Src will become an input to PLC_g in an AND with EGFR. Finally, PIP3_345 is AND with EGFR AND Src [28].
- Mekk4 [cytosol]: level 1 if S_117 = 1 or S_65 = 1; otherwise 0
   inputs: Cdc42 [cytosol] (activates), Rac [cytosol] (activates)
   Mekk4 is activated by Cdc42 OR Rac [2].
- PLD [cytosol]: level 1 if S_117 = 1 and S_71 = 1 and (S_67 = 1 or S_4 = 1) and not (S_9 = 1) or S_128 = 1 and not (S_9 = 1) and S_71 = 1 and (S_4 = 1 or S_67 = 1) or S_9 = 1 and (S_4 = 1 or S_67 = 1) or S_45 = 1 and S_71 = 1 and (S_4 = 1 or S_67 = 1) and not (S_9 = 1) or S_65 = 1 and not (S_9 = 1) and S_71 = 1 and (S_67 = 1 or S_4 = 1); otherwise 0
   inputs: PIP3_345 [cytosol] (activates), PKC [cytosol] (activates), Cdc42 [cytosol] (activates), ARF [cytosol] (dual effect), Actin [cytosol] (activates), PIP2_45 [cytosol] (activates), Rho [cytosol] (activates), Rac [cytosol] (activates)
   PIP3_345 [6, 44, 27] OR PIP2_45 [25, 3, 27, 10, 13, 31, 14, 6, 38, 44, 22, 37, 18, 19, 34] are required (but not sufficient) for PLD activity. Required co-factors include ARF [43, 12, 3, 9, 13, 38, 39, 37, 21, 15, 7, 1, 25, 27, 31, 28, 42, 41, 19, 23, 34, 4, 44, 22] OR Rac[27, 43, 38, 44, 34, 24] OR Rho [11, 25, 7, 3, 43, 38, 44, 30, 16, 23, 19, 35, 34, 24] OR Cdc42 [34, 24, 43, 44, 33] OR PKC [43, 9, 15, 3, 5, 25, 27, 38, 39, 7, 41, 19, 35, 34, 44] OR {Ral AND ARF} [36, 8, 11, 3, 42, 19, 34, 17, 29]. Actin (when monomeric [OFF]) is a negative regulator [45, 34, 44], but ARF is dominant to it
- p115RhoGEF [cytosol]: level 1 if S_6 = 1 and S_67 = 1; otherwise 0
   inputs: PIP3_345 [cytosol] (activates), Ga_1213 [cytosol] (activates)
   DEFAULT CONTENT
- Graf [cytosol]: level 1 if S_72 = 1 and S_122 = 1; otherwise 0
   inputs: Src [cytosol] (activates), Fak [cytosol] (activates)
   Graf is activated by Fak {[6, 4, 3, 8, 7]}. Fak must be phosphorylated by Src for Graf to be activated so Fak is AND with Src.
- AC [cytosol]: level 1 if S_108 = 1 and S_131 = 1 and S_80 = 1 and S_79 = 1; otherwise 0
   inputs: ECM [extracellular] (activates), Integrins [cytosol] (activates), Gbg_i [cytosol] (activates), Gas [cytosol] (activates)
   AC in the model is based on AC 4 and AC 7 because of their wide-spread distribution. Gas stimulates AC [18, 7, 3, 20, 12, 5, 13], Gai does not inhibit AC 4 or 7 [13, 16] so it is not included as an input. Gbg_i stimulates AC 4 and 7 [13, 19], but only in conjunction with GTP-bound Gas [19, 12, 8]. We are defining AC as ON at the activity level achieved when both Gas and Gbg are ON, so they are in an AND. PKC can stimulate AC 4 or 7, but it does not appear to be necessary for AC 4 or 7 activation [13, 16] so it is included as an input but it drops out of the logic. Moreover, cAMP/PKA pathway is
- TAO_12 [cytosol]: level 1 if S_133 = 1; otherwise 0
   inputs: Stress [extracellular] (activates)
   TAO_1_2 is activated by stress {[1]-all}
- PKC_primed [cytosol]: level 1 if S_23 = 1 and not (S_45 = 1) or S_45 = 1 and not (S_23 = 1) and S_85 = 1 or S_85 = 1 and not (S_45 = 1); otherwise 0
   inputs: PKC [cytosol] (dual effect), PDK1 [cytosol] (activates), PKC_primed [cytosol] (dual effect)
   DEFAULT CONTENT
- ASK1 [cytosol]: level 1 if S_137 = 1; otherwise 0
   inputs: Trx [cytosol] (activates)
   DEFAULT CONTENT
- PAK [cytosol]: level 1 if S_117 = 1 and (S_98 = 1 or S_112 = 1 and not (S_14 = 1)) and not (S_88 = 1) or S_122 = 1 and S_25 = 1 and (S_65 = 1 or S_117 = 1) and not (S_56 = 1 or S_88 = 1) or S_65 = 1 and (S_112 = 1 and not (S_14 = 1) or S_98 = 1) and not (S_88 = 1); otherwise 0
   inputs: Grb2 [cytosol] (activates), Cdc42 [cytosol] (activates), Src [cytosol] (activates), PAK [cytosol] (activates), Akt [cytosol] (inhibits), Nck [cytosol] (activates), PKA [cytosol] (inhibits), PTP1b [cytosol] (inhibits), Rac [cytosol] (activates)
   PKA is a dominant negative regulator of PAK [3, 7, 28, 9, 14, 42]. PTP1b is a negative regulator dominant to Src [20]. Cdc42 [35, 31, 29, 28, 32, 17, 36, 19, 23, 21, 4, 16, 37, 13, 10, 2, 15, 38, 34, 8, 18, 6] OR Rac [35, 31, 4, 28, 17, 36, 19, 16, 37, 13, 32, 11, 10, 23, 2, 38, 34, 8, 33, 1] can activate PAK when PAK is bound to Nck [34, 28, 17, 36, 19, 24, 25] OR Grb2 [28]. Binding to Nck, however, is Akt-dependent. Akt block the activation of PAK via Nck [28, 41]. PAK also seems to be a PDK1 substrate [39, 28], however the PDK1 on PAK activation seems to be T cell and PDGF dependent. [28] T
- IP3 [cytosol]: level 1 if S_96 = 1 and S_4 = 1 or S_15 = 1 and S_4 = 1; otherwise 0
   inputs: PLC_B [cytosol] (activates), PLC_g [cytosol] (activates), PIP2_45 [cytosol] (activates)
   Either PLC_g OR PLC_B can hydrolyze PIP2_45 to IP3; both are AND to PIP2_45 [5, 16, 7, 12, 9, 24, 23, 18, 1, 22, 11, 8, 14, 19, 3, 20, 17, 2, 21, 6, 4].
- DAG [cytosol]: level 1 if S_15 = 1 and S_4 = 1 and not (S_118 = 1 and S_27 = 1) or S_27 = 1 and not (S_118 = 1) or S_96 = 1 and S_4 = 1 and not (S_118 = 1 and S_27 = 1); otherwise 0
   inputs: PLC_g [cytosol] (activates), PLC_B [cytosol] (activates), DGK [cytosol] (inhibits), PIP2_45 [cytosol] (activates), DAG [cytosol] (activates)
   Everything that makes IP3 will also make DAG, so either PLC_g or PLC_B can hydrolyze PIP2_45 to IP3; both are AND to PIP2_45 [21, 28, 3, 25, 6, 16, 34, 30, 19, 35, 7, 17, 26, 14, 2, 31, 12, 1, 32, 5, 20] DGK is a negative regulator that inactivates DAG [23, 4, 8, 10, 11]. Although, another way to creat DAG exist through the conversion from PA, DAG synthesized from PA is monoDAG which does not seem to regulate the same effectors as polyDAG which is synthesized from PIP2_45. [8, 11, 10] Therfore, PA is not an input to DAG. Thus, the PA and PLC/PIP2_45 pathways are the two major ways to get DAG.
- Raf_Loc [cytosol]: level 1 if S_28 = 1 and not (S_13 = 1) or S_7 = 1 and not (S_28 = 1) and S_135 = 1; otherwise 0
   inputs: Raf [cytosol] (inhibits), Ras [cytosol] (activates), Raf_DeP [cytosol] (activates), Raf_Loc [cytosol] (dual effect)
   DEFAULT CONTENT
- Erk [cytosol]: level 1 if S_109 = 1 or S_29 = 1 and not (S_130 = 1 or S_115 = 1); otherwise 0
   inputs: PP2A [cytosol] (inhibits), Mek [cytosol] (activates), MKPs [cytosol] (inhibits), Erk [cytosol] (activates)
   Mek activates Erk [24, 76, 36, 75, 28, 11, 12, 46, 53, 32, 42, 56, 57, 10, 30, 58, 74, 48, 50, 23, 38, 69, 35, 29, 22, 60, 44, 1, 49, 51, 67]. PP2A is a negative regulator [54, 43, 6, 48, 32, 44, 65, 73, 66, 16, 39] MKPs are negative regulators [54, 30, 64, 32, 65, 73, 38, 20, 29, 9, 59]. As far as dominance; if Erk is ON, then Mek is dominant to the negative regulators. If Erk is OFF, Mek is also dominant. If Erk is ON and everything else[pos. and negative] is OFF, Erk stays ON by itself.
- Tiam [cytosol]: level 1 if S_122 = 1 and (S_67 = 1 or S_31 = 1) and (S_134 = 1 or S_4 = 1 or S_7 = 1) or S_45 = 1 and (S_67 = 1 or S_31 = 1) and (S_134 = 1 or S_4 = 1 or S_7 = 1) or S_132 = 1 and (S_134 = 1 or S_4 = 1 or S_7 = 1) and (S_67 = 1 or S_31 = 1); otherwise 0
   inputs: PIP3_345 [cytosol] (activates), PKC [cytosol] (activates), Src [cytosol] (activates), CaMK [cytosol] (activates), Rap1 [cytosol] (activates), PIP2_45 [cytosol] (activates), Ras [cytosol] (activates), PIP2_34 [cytosol] (activates)
   Ras [2, 16, 14, 11] OR Rap1b [5, 8] OR PIP2_45 [6, 7] are positive regulators of Tiam, but are not sufficient. They are likely responsible for localizing Tiam to the membrane, so they are necessary but not sufficient and in an OR relation. Once at the membrane, PH binding of PI3K products is necessary but not sufficient for Tiam activation [13, 16, 15, 1, 4, 6, 14]. Therefore PIP2_34 OR PIP3_345 are necessary but not sufficient. Finally, phosphorylation by either CamK [14, 12, 6, 7] OR Src [14, 12] OR PKC [14, 12] is necessary to turn on the GEF activity.
- PIP2_34 [cytosol]: level 1 if S_31 = 1 and not (S_119 = 1) and not (S_102 = 1) or S_44 = 1 and S_94 = 1 and not (S_31 = 1); otherwise 0
   inputs: PI4K [cytosol] (activates), PTEN [cytosol] (inhibits), PI3K [cytosol] (activates), PI5K [cytosol] (inhibits), PIP2_34 [cytosol] (dual effect)
   PI3K AND PI4K will turn ON PIP2_34 [10, 13, 25, 9, 2, 20, 7, 21, 23, 22, 24, 3, 12, 18]. PTEN OR PI5K can turn OFF PIP2_34 by phosphoylation or dephosphorylation conversions [14, 24, 1, 8, 19, 16, 21, 3, 15]. These negative regulators will only turn PIP2_34 OFF if it was ON.
- RhoK [cytosol]: level 1 if S_128 = 1; otherwise 0
   inputs: Rho [cytosol] (activates)
   Rho is a positive regulator [9, 3, 2, 8].
- Cas [cytosol]: level 1 if S_122 = 1 and S_72 = 1 and not (S_10 = 1 and S_33 = 1); otherwise 0
   inputs: Src [cytosol] (activates), Cas [cytosol] (activates), Fak [cytosol] (activates), PTPPEST [cytosol] (inhibits)
   Cas is activated by Src AND Fak [19, 8, 30, 24, 12, 6, 18, 13, 33, 16, 36, 23, 2, 32, 20, 14, 25, 37, 34, 10, 5, 7, 31, 15, 21, 3, 22, 11, 26, 9, 4]. PTPPEST deactivates Cas [30, 18, 13, 35, 1, 38, 33, 24, 29] after Cas has been activated. There is literature that says that PTP1b is also a negative regulator of Cas [30, 6, 27, 16, 28, 5], but there is a newer paper that shows it is not [17]. Therefore, PTP1b will be left out.
- PTPa [cytosol]: level 1 if S_45 = 1; otherwise 0
   inputs: PKC [cytosol] (activates)
   DEFAULT CONTENT
- Crk [cytosol]: level 1 if S_33 = 1 and (S_122 = 1 or S_72 = 1) and not (S_10 = 1); otherwise 0
   inputs: Src [cytosol] (activates), Cas [cytosol] (activates), Fak [cytosol] (activates), PTPPEST [cytosol] (inhibits)
   The main activator of Crk is Cas [16, 10, 9, 3, 12, 13, 8, 5, 6, 14]. It appears that Fak OR Src phosphorylation of paxillin is necessary to localize Crk for subsequent signaling through DOCK180 [, 14, 17], so they are necessary for Crk activation. PTPPEST can block Cas/Crk/DOCK180 signaling by dephosphorylating paxillin [], so PTPPEST will be a negative (dominant) regulator of Crk.